KPNA1 (karyopherin alpha 1 (importin alpha 5))
Signalling relations curated in SPIKE. Organism: Homo sapiens.

- Member of: Importin alpha (family)
- Interacts with: H3-4 (IP) [PMID 16713569]; RELB (Y2H) [PMID 14743216, 17145710]; RAG1 (IP) [PMID 8052633, 16713569]; CSNK1A1 [PMID 12062430]; H2BC21 (IP) [PMID 16713569]; YWHAZ [PMID 15161933]; LEF1 (IP) [PMID 16713569]; LMO4 (IP) [PMID 15231748, 16713569]; BRCA1 (IP) [PMID 8955125, 16713569]; RUNX1T1 (IP) [PMID 16713569]; ITK (IP) [PMID 16713569]; ANP32A (IP) [PMID 16713569]; PAX5 (IP) [PMID 16713569]; NFKB1 (IP) [PMID 14743216]; STAT1 (IP) [PMID 16713569]; STAT3 (IP) [PMID 19084525]; SRP19 (IP) [PMID 16713569]; TAF9 (IP) [PMID 16713569]; LYAR (IP) [PMID 17353931]; GRM1 (IP) [PMID 19084525]